Organism: Homo sapiens
Type: enzyme
EC: 3.4.19.12
Location: Cytoplasm
General function: Involved in binding
Specific function: Deubiquitinase involved both in the processing of ubiquitin precursors and of ubiquitinated proteins. May therefore play an important role regulatory role at the level of protein turnover by preventing degradation of proteins through the removal of conjugated ubiquitin. Essential component of TGF-beta/BMP signaling cascade. Regulates chromosome alignment and segregation in mitosis by regulating the localization of BIRC5/survivin to mitotic centromeres. Specifically hydrolyzes both 'Lys-29'- and 'Lys-33'-linked polyubiquitins chains. Specifically deubiquitinates monoubiquitinated SMAD4, opposing the activity of E3 ubiquitin-protein ligase TRIM33
Domains: UCH (PF00443)

Associated metabolites:
Water; TGF-beta

Gene Ontology:
Function: ubiquitin thiolesterase activity; thiolester hydrolase activity; hydrolase activity; catalytic activity; hydrolase activity, acting on ester bonds
Process: metabolic process; catabolic process; macromolecule catabolic process; cellular macromolecule catabolic process; modification-dependent macromolecule catabolic process; modification-dependent protein catabolic process; ubiquitin-dependent protein catabolic process

References:
PMID 15592455, PMID 18669648, PMID 19690332, PMID 18691976, PMID 17081983, PMID 19413330, PMID 15772651, PMID 16964243, PMID 17693683, PMID 18254724, PMID 19135894, PMID 8922996, PMID 16322459

Protein: Probable ubiquitin carboxyl-terminal hydrolase FAF-X (gene USP9X, UniProt Q93008, HMDBP10126); also called Deubiquitinating enzyme FAF-X, Fat facets in mammals, Fat facets protein-related, X-linked, Ubiquitin thiolesterase FAF-X, Ubiquitin-specific protease 9, X chromosome, Ubiquitin-specific-processing protease FAF-X, hFAM